Dabrafenib mesylate (USAN)
KEGG drug D10104
Also called: Dabrafenib mesilate (JAN); Tafinlar (TN)

Properties:
- Formula: C23H20F3N5O2S2. CH4SO3
- Exact mass: 615.0892
- Mol weight: 615.67

Efficacy:
- Antineoplastic, BRAF kinase inhibitor

Diseases:
- Melanoma (BRAF mutation positive)
- Non-small cell lung cancer (BRAF mutation positive)
- Anaplastic thyroid cancer (BRAF mutation positive)

Targets:
- BRAF* [HSA_VAR:673v1]

Pathways of the targets:
- MAPK signaling pathway (hsa04010)
- ErbB signaling pathway (hsa04012)
- Pathways in cancer (hsa05200)
- Melanoma (hsa05218)

Networks:
- Melanoma (nt06268)
- Thyroid cancer (nt06274)

Metabolism:
- Enzyme: CYP3A4, CYP2C8

Interactions:
- CYP induction: CYP3A4, CYP2C9

Class:
- Antineoplastic
- DG03159  BRAF inhibitor
- Metabolizing enzyme substrate
- DG02918  CYP2C8 substrate
- DG01633  CYP3A/CYP3A4 substrate
- DG02913  CYP3A4 substrate
- Metabolizing enzyme inducer
- DG02886  CYP2C9 inducer
- DG02853  CYP3A/CYP3A4 inducer
- DG01635  CYP3A4 inducer

Classification:
- Anatomical Therapeutic Chemical (ATC) classification > L ANTINEOPLASTIC AND IMMUNOMODULATING AGENTS > L01 ANTINEOPLASTIC AGENTS > L01E PROTEIN KINASE INHIBITORS > L01EC B-Raf serine-threonine kinase (BRAF) inhibitors > L01EC02 Dabrafenib
- USP drug classification > Antineoplastics > Molecular Target Inhibitors > Multitargeted Kinase Inhibitors, BRAF > Dabrafenib
- Therapeutic category of drugs in Japan > 4  Agents affecting cellular function > 42  Antineoplastics > 429  Miscellaneous > 4291  Other Antitumors
- Drug groups > Antineoplastic > DG03159  BRAF inhibitor > DG00721  Dabrafenib
- Drug groups > Metabolizing enzyme substrate > DG02918  CYP2C8 substrate > DG00721  Dabrafenib
- Drug groups > Metabolizing enzyme substrate > DG01633  CYP3A/CYP3A4 substrate > DG02913  CYP3A4 substrate > DG00721  Dabrafenib
- Drug groups > Metabolizing enzyme inducer > DG02886  CYP2C9 inducer > DG00721  Dabrafenib
- Drug groups > Metabolizing enzyme inducer > DG02853  CYP3A/CYP3A4 inducer > DG01635  CYP3A4 inducer > DG00721  Dabrafenib
- Target-based classification of drugs > Protein kinases > Serine/threonine kinases > TKL group > BRAF* [HSA_VAR:673v1]
- New drug approvals in the USA [br08319.html] > New molecular entities and new therapeutic biological products
- New drug approvals in Europe [br08329.html] > European public assessment reports (EPAR) authorised medicine
- New drug approvals in Japan [br08318.html] > Drugs with new active ingredients
- New drug approvals in the USA, Europe and Japan [br08328.html] > Approval dates by FDA, EMA and PMDA
- Drug metabolizing enzymes and transporters [br08309.html] > Drug metabolizing enzymes
- Pharmacogenomic biomarkers [br08341.html] > Somatic variations in targeted cancer therapies

Comment:
- Therapeutic category: 4291
- ATC code: L01EC02
- Chemical structure group: DG00721
- Product (DG00721): D10104<JP/US>

Cross-references:
- CAS: 1195768-06-9
- PubChem: 135626822
- ChEBI: 75048
- LigandBox: D10104
